LEPR (long)-SNX2 complex
Homo sapiens, CORUM

SNX1, SNX1A, SNX2, and SNX4 coimmunoprecipitated with the long form of the leptin receptor. Association between SNX3 and hLR303 was not detected. SNX2 (519 aa) = splice variant/isoform; LEPR B is the long splice variant/isoform of LEPR;

Synonyms: LEPR-B - SNX2 complex; LEPR (long isoform) - SNX2 complex
Functions: intracellular protein transport; receptor internalization; leptin-mediated signaling pathway; leptin receptor binding
Cell line: human SNX expressed in COS7 cells
Purification: coimmunoprecipitation
Reference: PMID 9819414

Subunits (2):
- LEPR (leptin receptor): Leptin receptor
- SNX2 (sorting nexin 2): Sorting nexin-2
